One subsystem of Ankrah2021 - Genome scale metabolic model of Drosophila gut microbe Acetobacter tropicalis (BioModels MODEL2002040004), a genome-scale metabolic model of Acetobacter tropicalis: 9 reactions and 10 genes.

1. Glycolate dehydrogenase (NADP), EC 1.1.1.79, 1.1.1.26, 1.1.1.81
   Glyoxylate + H+ + NADPH → Glycolate + NADP+  (cytoplasm)
   Genes: AtDm6_0371

2. Glycolate dehydrogenase (NAD), EC 1.1.1.79, 1.1.1.26, 1.1.1.81
   Glyoxylate + H+ + NADH → Glycolate + NAD+  (cytoplasm)
   Genes: AtDm6_0371

3. Phosphoglycolate phosphatase, EC 3.1.3.18
   2-Phosphoglycolate + H2O → Glycolate + Phosphate  (cytoplasm)
   Genes: AtDm6_2293

4. Tartronate semialdehyde reductase, EC 1.1.1.60
   (R)-Glycerate + NAD+ ⇌ 2-Hydroxy-3-oxopropanoate + H+ + NADH  (cytoplasm)
   Genes: AtDm6_2437

5. TRSARry, EC 1.1.1.60
   (R)-Glycerate + NADP+ ⇌ 2-Hydroxy-3-oxopropanoate + H+ + NADPH  (cytoplasm)
   Genes: AtDm6_2437

6. Formate dehydrogenase, EC 1.17.1.9
   Formate + NAD+ → CO2 + NADH  (cytoplasm)
   Genes: AtDm6_0026 or (AtDm6_0117 and AtDm6_0118 and AtDm6_0119)

7. Formate dehydrogenase (quinone-8: 2 protons), EC 1.17.1.9
   Formate [cytoplasm] + 3 H+ [cytoplasm] + Ubiquinone-8 [cytoplasm] → CO2 [cytoplasm] + 2 H+ [extracellular] + Ubiquinol-8 [cytoplasm]
   Genes: AtDm6_0026 or (AtDm6_0117 and AtDm6_0118 and AtDm6_0119)

8. Glycolaldehyde dehydrogenase, EC 1.2.1.21
   Glycolaldehyde + H2O + NAD+ → Glycolate + 2 H+ + NADH  (cytoplasm)
   Genes: AtDm6_1172

9. Methylmalonyl-CoA epimerase, EC 5.1.99.1
   (R)-Methylmalonyl-CoA → (S)-Methylmalonyl-CoA  (cytoplasm)
   Genes: AtDm6_1083 or AtDm6_2774

Subsystem: Glyoxylate and dicarboxylate metabolism